Relations of Homo sapiens POTEB in Comparative Toxicogenomics Database, through Pathway Commons
Pathway Commons computed the links between genes from records about chemicals. Many just mean that two genes share a chemical or a treatment in the cited papers.

POTEB is affected by 2-palmitoylglycerol [PMID 37199045]; 3-methylcholanthrene [PMID 20348232]; aflatoxin B1 [PMID 22100608]; butanal [PMID 26079696]; calcitriol [PMID 21592394]; pirinixic acid [PMID 17070643]; propanal [PMID 26079696]; sodium arsenite [PMID 21457566]; testosterone [PMID 21592394].
POTEB is in a complex with AHR.